MNXR202011: reaction in the MetaNetX namespace

Reaction: H(+) (MNXM1) + octadecanoate (MNXM236) + 2-(5Z,8Z,11Z,14Z-eicosatetraenoyl)-sn-glycero-3-phospho-(1D-myo-inositol) (MNXM472052) = 1-octadecanoyl-2-(5Z,8Z,11Z,14Z-eicosatetraenoyl)-sn-glycero-3-phospho-(1D-myo-inositol) (MNXM680603) + H2O (WATER)
Mass and charge balanced.

The same reaction in each source database:
- Rhea 73967: 1-octadecanoyl-2-(5Z,8Z,11Z,14Z-eicosatetraenoyl)-sn-glycero-3-phospho-(1D-myo-inositol) + H2O = 2-(5Z,8Z,11Z,14Z-eicosatetraenoyl)-sn-glycero-3-phospho-(1D-myo-inositol) + octadecanoate + H(+)
